Folate Metabolism in Saccharomyces cerevisiae S288C
Subsystem of iMM904, a genome-scale metabolic model of Saccharomyces cerevisiae S288C. It holds 28 reactions and 21 genes.

- Chorismate + L-Glutamine => 4-amino-4-deoxychorismate + L-Glutamate in the cytosol. 4-amino-4-deoxychorismate synthase (EC 2.6.1.85), encoded by ABZ1.
- 4-amino-4-deoxychorismate => 4-Aminobenzoate + H+ + Pyruvate in the cytosol. 4-aminobenzoate synthase (EC 4.1.3.38), encoded by ABZ2.
- ATP + Dihydropteroate + L-Glutamate => ADP + 7,8-Dihydrofolate + H+ + Phosphate in the cytosol. Dihydrofolate synthase (EC 6.3.2.12, 6.3.2.17), no gene assigned.
- 7,8-Dihydrofolate + H+ + Nicotinamide adenine dinucleotide phosphate - reduced => Nicotinamide adenine dinucleotide phosphate + 5,6,7,8-Tetrahydrofolate in the cytosol. Dihydrofolate reductase (EC 1.5.1.3), encoded by DFR1.
- ATP + Formate + 5,6,7,8-Tetrahydrofolate => 10-Formyltetrahydrofolate + ADP + Phosphate in the cytosol. Formate-tetrahydrofolate ligase (EC 6.3.4.3), encoded by ADE3.
- H2O + 5,10-Methenyltetrahydrofolate <=> 10-Formyltetrahydrofolate + H+ in the cytosol. Methenyltetrahydrofolate cyclohydrolase (EC 3.5.4.9, 1.5.1.15), encoded by ADE3.
- ATP + L-Glutamate + 5,6,7,8-Tetrahydrofolate <=> ADP + H+ + Phosphate + Tetrahydrofolyl Glu 2 in the cytosol. TetrahydrofolateL glutamate gamma ligase  ADP forming (EC 6.3.2.17), encoded by RMA1 or MET7 or FOL3.
- L-Aspartate [cytosol] + Flavin adenine dinucleotide oxidized [mitochondria] => Flavin adenine dinucleotide reduced [mitochondria] + H+ [cytosol] + Iminoaspartate [cytosol]. Aspartate oxidase (EC 1.4.3.16), no gene assigned.
- Dihydroxyacetone phosphate + Iminoaspartate => 2 H2O + Phosphate + Quinolinate in the cytosol. Quinolinate synthase (EC 2.5.1.72), no gene assigned.
- 7,8-Dihydrofolate + H+ + Nicotinamide adenine dinucleotide phosphate - reduced => Nicotinamide adenine dinucleotide phosphate + 5,6,7,8-Tetrahydrofolate in the mitochondria. Dihydrofolate reductase  mitochondrial (EC 1.5.1.3), encoded by DFR1.
- ATP + Formate + 5,6,7,8-Tetrahydrofolate => 10-Formyltetrahydrofolate + ADP + Phosphate in the mitochondria. Formate tetrahydrofolate ligase  mitochondrial irreversible (EC 6.3.4.3), encoded by MIS1.
- H2O + 5,10-Methenyltetrahydrofolate <=> 10-Formyltetrahydrofolate + H+ in the mitochondria. Methenyltetrahydrifikate cyclohydrolase  mitochondrial (EC 3.5.4.9, 1.5.1.15), encoded by MIS1.
- Dihydroneopterin => 2 Amino 4 hydroxy 6 hydroxymethyl 7 8 dihydropteridine + Glycolaldehyde + H+ in the mitochondria. Dihydroneopterin aldolase, encoded by FOL1.
- 2 Amino 4 hydroxy 6 hydroxymethyl 7 8 dihydropteridine + 4-Aminobenzoate => Dihydropteroate + H2O in the mitochondria. Dihydropteroate synthase  mitochondrial, encoded by FOL1.
- 2 Amino 4 hydroxy 6 hydroxymethyl 7 8 dihydropteridine + ATP => 2 Amino 4 hydroxy 6 hydroxymethyl 7 8 dihydropteridine diphosphate + AMP + H+ in the mitochondria. 2 amino 4 hydroxy 6 hydroxymethyldihydropteridine diphosphokinase  mitochondrial, encoded by FOL1.
- 2 Amino 4 hydroxy 6 hydroxymethyl 7 8 dihydropteridine diphosphate + 4-Aminobenzoate => Dihydropteroate + Diphosphate in the mitochondria. Dihydropteroate synthase  mitochondrial (EC 2.5.1.15), encoded by FOL1.
- GTP + H2O => 2-Amino-4-hydroxy-6-(erythro-1,2,3-trihydroxypropyl)dihydropteridine triphosphate + Formate + H+ in the cytosol. GTP cyclohydrolase I (EC 3.5.4.16), encoded by FOL2.
- 2-Amino-4-hydroxy-6-(erythro-1,2,3-trihydroxypropyl)dihydropteridine triphosphate + 3 H2O => Dihydroneopterin + 2 H+ + 3 Phosphate in the cytosol. Alkaline phosphatase  Dihydroneopterin (EC 3.1.3.1), encoded by PHO8.
- 2-Amino-4-hydroxy-6-(erythro-1,2,3-trihydroxypropyl)dihydropteridine triphosphate + H2O => Dihydroneopterin monophosphate + H+ + Diphosphate in the cytosol. Dihydroneopterin triphosphate pyrophosphatase (EC 3.6.1.67), no gene assigned.
- Dihydroneopterin monophosphate + H2O => Dihydroneopterin + Phosphate in the cytosol. Dihydroneopterin monophosphate dephosphorylase (EC 3.6.1.-), encoded by GET3.
- 5-Formyltetrahydrofolate + ATP => ADP + 5,10-Methenyltetrahydrofolate + Phosphate in the cytosol. 5 formethyltetrahydrofolate cyclo ligase (EC 6.3.3.2), encoded by FAU1.
- 5,10-Methylenetetrahydrofolate + Nicotinamide adenine dinucleotide phosphate <=> 5,10-Methenyltetrahydrofolate + Nicotinamide adenine dinucleotide phosphate - reduced in the cytosol. Methylenetetrahydrofolate dehydrogenase (NADP) (EC 1.5.1.5), encoded by ADE3.
- 5-Formyltetrahydrofolate + ATP + H2O => 10-Formyltetrahydrofolate + ADP + H+ + Phosphate in the cytosol. 5 Formyltetrahydrofolate10 Formyltetrahydrofolate isomerase, no gene assigned.
- 5,10-Methylenetetrahydrofolate + Nicotinamide adenine dinucleotide => 5,10-Methenyltetrahydrofolate + Nicotinamide adenine dinucleotide - reduced in the cytosol. Methylenetetrahydrofolate dehydrogenase  NAD (EC 1.5.1.15), encoded by MTD1.
- 5,10-Methylenetetrahydrofolate + Nicotinamide adenine dinucleotide phosphate <=> 5,10-Methenyltetrahydrofolate + Nicotinamide adenine dinucleotide phosphate - reduced in the mitochondria. Methylenetetrahydrofolate dehydrogenase  NADP   mitochondrial (EC 1.5.1.5), encoded by MIS1.
- H2O + 5,10-Methenyltetrahydrofolate => 5-Formyltetrahydrofolate + H+ in the mitochondria. Tetrahydrofolate aminomethyltransferase  mitochondrial (EC 2.1.2.10), encoded by GCV1 and GCV2 and GCV3 and (PDB1 and PDA1).
- 5-Formyltetrahydrofolate + ATP => ADP + 5,10-Methenyltetrahydrofolate + Phosphate in the mitochondria. 5 formethyltetrahydrofolate cyclo ligase  mitochondrial (EC 6.3.3.2), no gene assigned.
- 2 H+ + 5,10-Methylenetetrahydrofolate + Nicotinamide adenine dinucleotide phosphate - reduced => 5-Methyltetrahydrofolate + Nicotinamide adenine dinucleotide phosphate in the cytosol. 5 10 methylenetetrahydrofolatereductase  NADPH (EC 1.5.1.20), encoded by MET12 or MET13.

Genes: PHO8, ABZ2, ABZ1, DFR1, FOL1, GET3, FOL2, FAU1, ADE3, MIS1, MTD1, MET12, MET13, GCV1, GCV2, GCV3, PDB1, PDA1, RMA1, MET7, FOL3